BFSP1 (Homo sapiens): relations recorded in Comparative Toxicogenomics Database
Gene-to-gene relations here were derived automatically, often by joining two papers through a shared chemical. They need not mean that one gene acts on the other.

BFSP1 is affected by 2,3,7,8-tetrachlorodibenzodioxine [PMID 21296121, 33387578]; CGP 52608 [PMID 28238834]; S-(1,2-dichlorovinyl)-L-cysteine [PMID 35811015]; all-trans-retinoic acid [PMID 23724009]; aristolochic acid A [PMID 33212167]; belinostat [PMID 27188386]; benzo[a]pyrene [PMID 27901495, 30157460]; benzo[e]pyrene [PMID 30157460]; copper(II) sulfate [PMID 19549813]; dinophysistoxin 1 [PMID 28939011]; ethylparaben [PMID 37690743]; hydrogen peroxide [PMID 20044591]; methapyrilene [PMID 30157460]; sodium arsenite [PMID 29301061]; sunitinib [PMID 31533062]; testosterone [PMID 33359661]; valproic acid [PMID 25979313, 29154799]; zoledronic acid [PMID 24714768].
BFSP1 is in a complex with RORA.